3-phenoxybenzylalcohol
Mus musculus, Comparative Toxicogenomics Database, MeSH C064809

Interactions in context:
- 3-phenoxybenzylalcohol binds to and results in increased activity of NR1I2 protein (PMID 33049310)
- 3-phenoxybenzylalcohol binds to and results in increased activity of PPARG protein (PMID 33049310)
